Pregnan-21-al + NADPH + H+ <=> Pregnan-21-ol + NADP+
KEGG reaction R03044

Equation:
Pregnan-21-al + NADPH + H+ <=> Pregnan-21-ol + NADP+

Compounds:
- NADPH (C00005, C21H30N7O17P3)
- NADP+ (C00006, C21H29N7O17P3)
- H+ (C00080, H)
- Pregnan-21-al (C00891, C21H34O)
- Pregnan-21-ol (C00892, C21H36O)

Substrate-product pairs:
- NADPH / NADP+ (RC00001)
- Pregnan-21-al / Pregnan-21-ol (RC00087)

Enzymes:
- 21-hydroxysteroid dehydrogenase (NADP+) (EC 1.1.1.151)

Cross-references:
- RHEA: 23715
